A biosynthetic gene cluster
Organism: Amycolatopsis sp. CP2808 (NCBI taxon 411144)
Biosynthetic class: PKS
Locus: MK934297.1, positions 1-82440. Evidence linking the locus to the compound: Gene expression correlated with compound production; Enzymatic assays
Annotation: completeness unknown, quality questionable.

Genes, in cluster order
QGJ79638.1 (141 aa, - strand): Oxidoreductase
QGJ79639.1 (211 aa, - strand): TetR family transcriptional regulator. predicted role: regulatory
QGJ79640.1 (479 aa, + strand): Major facilitator transporter. predicted role: transport
QGJ79641.1 (313 aa, + strand): Hydrolase. predicted role: biosynthetic, additional; domains Peptidase_S9, Abhydrolase_6
QGJ79642.1 (151 aa, + strand): MarR family protein
acmM (QGJ79643.1; 271 aa, + strand): Methyltransferase
acm9 (QGJ79668.1; 262 aa, - strand): Amide synthase
acmD (QGJ79644.1; 3175 aa, - strand): Polyketide synthase. predicted role: biosynthetic; domain order PKS_Docking_Nterm - PKS_KS(Modular-KS) - PKS_AT - PKS_DH - PKS_KR - PKS_PP - PKS_KS(Modular-KS) - PKS_AT - PKS_DH - PKS_KR - ACP
acmC (QGJ79645.1; 1527 aa, - strand): Polyketide synthase. predicted role: biosynthetic; domain order PKS_Docking_Nterm - PKS_KS(Modular-KS) - PKS_AT - PKS_KR - PKS_PP - PKS_Docking_Cterm
acm8 (QGJ79646.1; 730 aa, - strand): Transcriptional regulator. predicted role: regulatory
acmL (QGJ79647.1; 509 aa, + strand): Peptide ABC transporter substrate-binding protein. predicted role: transport
acmK (QGJ79650.1; 319 aa, + strand): ABC transporter permease. predicted role: transport
acmJ (QGJ79648.1; 581 aa, + strand): Peptide ABC superfamily ATP-binding protein. predicted role: transport
acmI (QGJ79649.1; 250 aa, + strand): ABC transporter ATP-binding protein. predicted role: transport
acmH (QGJ79651.1; 80 aa, - strand): O-linked N-acetylglucosamine transferase
acm21b (QGJ79653.1; 657 aa, - strand): Carbamoyltransferase. predicted role: biosynthetic, additional; domains Carbam_trans_N
acm21a (QGJ79652.1; 698 aa, - strand): Carbamoyltransferase. predicted role: biosynthetic, additional; domains Carbam_trans_N
acm25 (QGJ79654.1; 370 aa, - strand): UDP-glucosyltransferase. predicted role: biosynthetic, additional; domains MGT
acm18 (QGJ79655.1; 897 aa, - strand): Transcriptional activator. predicted role: regulatory
acm4a (QGJ79656.1; 749 aa, - strand): ABC transporter. predicted role: transport
acm3a (QGJ79657.1; 71 aa, - strand): hypothetical protein
acm17 (QGJ79658.1; 241 aa, - strand): O-methyltransferase. predicted role: biosynthetic, additional; domains Methyltransf_3, PCMT
acm16 (QGJ79659.1; 359 aa, - strand): hypothetical protein. predicted role: biosynthetic, additional
acm15 (QGJ79660.1; 369 aa, - strand): Acyl-CoA dehydrogenase. predicted role: biosynthetic, additional; domains Acyl-CoA_dh_N, Acyl-CoA_dh_M, Acyl-CoA_dh_1
acm14 (QGJ79661.1; 83 aa, - strand): ACP. predicted role: biosynthetic, additional; domain order PP-binding
acm13 (QGJ79662.1; 339 aa, - strand): 3-hydroxyacyl-CoA dehydrogenase. predicted role: biosynthetic, additional
acm12 (QGJ79663.1; 441 aa, + strand): Halogenase. predicted role: biosynthetic, additional; domains DAO, Trp_halogenase
acm11 (QGJ79664.1; 502 aa, + strand): Epoxidase. predicted role: biosynthetic, additional
acm20 (QGJ79665.1; 120 aa, + strand): hypothetical protein
acmG (QGJ79666.1; 214 aa, + strand): hypothetical protein
acm23 (QGJ79667.1; 142 aa, - strand): aDHQ dehydratase
acm43 (QGJ79669.1; 379 aa, + strand): AHBA synthase. predicted role: biosynthetic, additional; domain order Aminotran_1_2
acm44 (QGJ79670.1; 346 aa, + strand): Oxidoreductase. predicted role: biosynthetic, additional
acm45 (QGJ79671.1; 224 aa, + strand): Phosphatase. predicted role: biosynthetic, additional
acmF (QGJ79672.1; 397 aa, + strand): hypothetical protein
acmE (QGJ79673.1; 293 aa, + strand): IS3 family transposase. predicted role: other
acm47 (QGJ79674.1; 334 aa, - strand): aDHQ synthase. predicted role: biosynthetic, additional; domains Fe-ADH, DHQ_synthase
acmA (QGJ79675.1; 4390 aa, + strand): Polyketide synthase. predicted role: biosynthetic; domain order CAL_domain - PKS_PP - PKS_KS(Modular-KS) - PKS_AT - PKS_DH - PKS_ER - PKS_KR - ACP - PKS_KS(Modular-KS) - PKS_AT - PKS_DH - PKS_KR - ACP
acmB (QGJ79676.1; 2721 aa, + strand): Polyketide synthase. predicted role: biosynthetic; domain order PKS_KS(Modular-KS) - PKS_AT - PKS_DH - PKS_KR - ACP - PKS_KS(Modular-KS) - PKS_AT - PKS_PP - PKS_Docking_Cterm
acm3b (QGJ79677.1; 120 aa, + strand): hypothetical protein
acm4b (QGJ79678.1; 114 aa, + strand): ABC transporter
acm22 (QGJ79679.1; 283 aa, + strand): Kinase. predicted role: other
acmN (QGJ79680.1; 285 aa, - strand): FkbM family methyltransferase
QGJ79681.1 (131 aa, - strand): hypothetical protein
QGJ79682.1 (308 aa, + strand): ribonuclease
QGJ79683.1 (89 aa, + strand): hypothetical protein
QGJ79684.1 (168 aa, - strand): N-acyltransferase
QGJ79685.1 (405 aa, - strand): Cytochrome P450 monooxygenase. predicted role: biosynthetic, additional; domains p450

References: PMID 31299158, doi:10.1021/acs.orglett.9b01891

This cluster makes ansacarbamitocin (MIBiG BGC0002552).

Compounds
ansacarbamitocin: SMILES C[C@H]1/C=C(/C(CC(=O)N(C2=C(C(=CC(=C2)C/C(=C/C=C/[C@H]([C@]3(C[C@@H]1OC(=O)N3)OC)OC)/C)O)Cl)[C@H]4[C@@H]([C@H]([C@@H]([C@H](O4)COC(=O)C)OC(=O)N)OC)O)OC(=O)NC)\C; database ids npatlas:NPA024184